# TSHZ3 (teashirt zinc finger homeobox 3)

Organism: Homo sapiens
Source: OmniPath curated transcription factor targets

Targets, with the resources that list them (1):
- CASP4 (caspase 4): CollecTRI, SIGNOR; PMID 19343227
